# UxuR2 regulon

Organism: Variovorax paradoxus S110
Source: RegPrecise 3
Regulator type: Transcription factor
Size: 25 genes in 5 operons
Method: comparative genomics reconstruction; positions are relative to the first gene's start codon

Regulated operons:
- uxuR2-dctP-dctQ-dctM-uxaA. Site: GAATTGGCCTTACCACTTG at -52 (score 5). Genes: uxuR2 (Vapar_0787): Predicted transcriptional regulator for glucuronate/galacturonate utilization, GntR family; dctP (Vapar_0786): TRAP-type transport system, periplasmic component, predicted N-acetylneuraminate-binding protein; dctQ (Vapar_0785): TRAP-type C4-dicarboxylate transport system, small permease component; dctM (Vapar_0784): TRAP-type C4-dicarboxylate transport system, large permease component; uxaA (Vapar_0783): Altronate/Galactarate hydrolase (EC 4.2.1.7).
- Vapar_5317-Rfer_3129-Rfer_3130-Rfer_3131-Rfer_3134-Rfer_3136-Rfer_3138. Sites: GATCTGGTCATGCCAGTTT at -157 (score 4.7); AAAGTGGCCTCGCCAAATT at -42 (score 4.7); AAATTGGTAAGGCCAAAAG at -28 (score 5.1). Genes: Vapar_5317: amidohydrolase 2; Rfer_3129 (Vapar_5318): ABC-type sugar transport system, ATP-binding protein (EC 3.6.3.17); Rfer_3130 (Vapar_5319): Possible fucose ABC transporter, permease component; Rfer_3131 (Vapar_5320): Possible fucose ABC transporter, substrate-binding component; Rfer_3134 (Vapar_5321): L-fuconate dehydratase (EC 4.2.1.68); Rfer_3136 (Vapar_5322): SDR dehydrogenase clustered with L-fuconate utilization genes; Rfer_3138 (Vapar_5323): Possible alternative L-fucose mutarotase.
- uxuR2-2. Sites: CTTTTGGCCTTACCAATTT at -165 (score 5.1); AATTTGGCGAGGCCACTTT at -151 (score 4.7); AAACTGGCATGACCAGATC at -36 (score 4.7). Genes: uxuR2-2 (Vapar_5316): Predicted transcriptional regulator for glucuronate/galacturonate utilization, GntR family.
- uxuR3-Aave_2470-Vapar_2878-idnD/tdh-Vapar_2880-Vapar_2881-Vapar_2882-Bpro_3978-mtlD. Site: AATGTGGTCTAACCAATTT at -27 (score 5.2). Genes: uxuR3 (Vapar_2876): Predicted transcriptional regulator for glucuronate utilization, GntR family; Aave_2470 (Vapar_2877): Cyclohexadienyl dehydratase (EC 4.2.1.51)(EC 4.2.1.91) # Periplasmic precursor; Vapar_2878: Amino acid ABC transporter, periplasmic amino acid-binding protein; idnD/tdh (Vapar_2879): L-idonate 5-dehydrogenase (EC 1.1.1.264); Vapar_2880: Amino acid ABC transporter, inner membrane subunit; Vapar_2881: Amino acid ABC transporter, inner membrane subunit; Vapar_2882: Amino acid transport ATP-binding protein GlnQ (TC 3.A.1.3.2); Bpro_3978 (Vapar_2883): Mandelate racemase/muconate lactonizing enzyme, C-terminal domain protein; mtlD (Vapar_2884): D-mannonate oxidoreductase (EC 1.1.1.57).
- Bpro_3961-Bpro_3960-mhpD. Site: CAAGTGGTAAGGCCAATTC at -104 (score 5). Genes: Bpro_3961 (Vapar_0788): 2-keto-3-deoxy-L-fuconate dehydrogenase; Bpro_3960 (Vapar_0789): Dehydrogenases with different specificities (related to short-chain alcohol dehydrogenases); mhpD (Vapar_0790): 2-hydroxyhepta-2,4-diene-1,7-dioate isomerase (EC 5.3.3.-) / 5-carboxymethyl-2-oxo-hex-3- ene-1,7-dioate decarboxylase (EC 4.1.1.68).

Biological process: Glucuronate utilization; Galacturonate utilization
Regulator family: GntR/Others
Regulator locus tag: Vapar_5316, Vapar_0787
Regulog: UxuR2 - Comamonadaceae
